Sucrose (part 2 of 2)
Mus musculus, Comparative Toxicogenomics Database, MeSH D013395

- [lard co-treated with Cholesterol co-treated with Sucrose] results in increased expression of PPARG mRNA (PMID 24440342)
- pyrrolidine dithiocarbamic acid inhibits the reaction [Sucrose affects the localization of RELA protein] (PMID 33930463)
- [lard co-treated with Cholesterol co-treated with Sucrose co-treated with Atrazine] results in increased expression of SCD1 mRNA (PMID 24440342)
- [lard co-treated with Cholesterol co-treated with Sucrose co-treated with cypermethrin] results in increased expression of SCD1 mRNA (PMID 24440342)
- [Sucrose co-treated with Oleic Acid] results in increased expression of SCD1 mRNA (PMID 26895660)
- [Sucrose co-treated with Palmitates] results in increased expression of SCD1 mRNA (PMID 26895660)
- Atrazine promotes the reaction [[lard co-treated with Cholesterol co-treated with Sucrose] results in increased expression of SLC2A2 mRNA] (PMID 24440342)
- cypermethrin promotes the reaction [[lard co-treated with Cholesterol co-treated with Sucrose] results in increased expression of SLC2A2 mRNA] (PMID 24440342)
- Ethinyl Estradiol promotes the reaction [[lard co-treated with Cholesterol co-treated with Sucrose] results in increased expression of SLC2A2 mRNA] (PMID 24440342)
- [lard co-treated with Cholesterol co-treated with Sucrose] results in increased expression of SLC2A2 mRNA (PMID 24440342)
- Chromium inhibits the reaction [Sucrose results in decreased localization of SLC2A4 protein] (PMID 18806091)
- 2,4-Dichlorophenoxyacetic Acid inhibits the reaction [[Sucrose co-treated with Dietary Fats] results in increased expression of SOD1 mRNA] (PMID 37516258)
- [Sucrose co-treated with Dietary Fats] results in increased expression of SOD1 mRNA (PMID 37516258)
- [bisphenol A co-treated with Tetrachlorodibenzodioxin co-treated with 2,4,5,2',4',5'-hexachlorobiphenyl co-treated with Diethylhexyl Phthalate] affects the reaction [[Dietary Fats co-treated with Sucrose] affects the expression of SREBF1 mRNA] (PMID 25909471)
- [Dietary Fats co-treated with Sucrose] affects the expression of SREBF1 mRNA (PMID 25909471)
- [lard co-treated with Cholesterol co-treated with Sucrose co-treated with Atrazine] results in increased expression of SREBF1 mRNA (PMID 24440342)
- [lard co-treated with Cholesterol co-treated with Sucrose co-treated with Ethinyl Estradiol] results in increased expression of SREBF1 mRNA (PMID 24440342)
- pyrrolidine dithiocarbamic acid inhibits the reaction [Sucrose results in decreased expression of SRI protein] (PMID 33930463)
- 2,4-Dichlorophenoxyacetic Acid inhibits the reaction [[Sucrose co-treated with Dietary Fats] results in increased expression of TNF mRNA] (PMID 37516258)
- [bisphenol A co-treated with Tetrachlorodibenzodioxin co-treated with 2,4,5,2',4',5'-hexachlorobiphenyl co-treated with Diethylhexyl Phthalate] affects the reaction [[Dietary Fats co-treated with Sucrose] affects the expression of TNF mRNA] (PMID 25909471)
- [Dietary Fats co-treated with Sucrose] affects the expression of TNF mRNA (PMID 25909471)
- [Sucrose co-treated with Dietary Fats] results in increased expression of TNF mRNA (PMID 37516258)
- 2,4-Dichlorophenoxyacetic Acid inhibits the reaction [[Sucrose co-treated with Dietary Fats] results in increased expression of TP53 mRNA] (PMID 37516258)
- [Sucrose co-treated with Dietary Fats] results in increased expression of TP53 mRNA (PMID 37516258)
- Sucrose results in increased phosphorylation of and affects the localization of TRP53 protein (PMID 15975986)

Effects on cell and tissue processes:
- [Sucrose co-treated with Palmitates] results in increased apoptotic process, in Hepatocytes (PMID 26895660)
- GW 506033X inhibits the reaction [Sucrose results in decreased cell growth], in Embryo, Mammalian, Fibroblasts (PMID 27920257)
- Sucrose results in decreased cell growth, in Embryo, Mammalian, Fibroblasts (PMID 27920257)
- [2,4-Dichlorophenoxyacetic Acid co-treated with Glyphosate] promotes the reaction [[lard co-treated with Cholesterol co-treated with Glucose co-treated with Sucrose co-treated with Fructose] results in decreased cell population proliferation], in Spermatogonia (PMID 37615203)
- [2,4-Dichlorophenoxyacetic Acid co-treated with Glyphosate] promotes the reaction [[lard co-treated with Cholesterol co-treated with Glucose co-treated with Sucrose co-treated with Fructose] results in decreased cell population proliferation], in Epididymis, Epithelial Cells (PMID 37615203)
- [2,4-Dichlorophenoxyacetic Acid co-treated with Glyphosate] promotes the reaction [[[lard co-treated with Cholesterol co-treated with Glucose co-treated with Sucrose co-treated with Fructose] results in decreased cell population proliferation] which results in decreased expression of PCNA protein], in Spermatogonia (PMID 37615203)
- [2,4-Dichlorophenoxyacetic Acid co-treated with Glyphosate] promotes the reaction [[[lard co-treated with Cholesterol co-treated with Glucose co-treated with Sucrose co-treated with Fructose] results in decreased cell population proliferation] which results in decreased expression of PCNA protein], in Epididymis, Epithelial Cells (PMID 37615203)
- [2,4-Dichlorophenoxyacetic Acid co-treated with lard co-treated with Cholesterol co-treated with Glucose co-treated with Sucrose co-treated with Fructose] results in decreased cell population proliferation, in Spermatogonia (PMID 37615203)
- [[2,4-Dichlorophenoxyacetic Acid co-treated with lard co-treated with Cholesterol co-treated with Glucose co-treated with Sucrose co-treated with Fructose] results in decreased cell population proliferation] which results in decreased expression of PCNA protein, in Spermatogonia (PMID 37615203)
- 2,4-Dichlorophenoxyacetic Acid promotes the reaction [[lard co-treated with Cholesterol co-treated with Glucose co-treated with Sucrose co-treated with Fructose] results in decreased cell population proliferation], in Epididymis, Epithelial Cells (PMID 37615203)
- 2,4-Dichlorophenoxyacetic Acid promotes the reaction [[[lard co-treated with Cholesterol co-treated with Glucose co-treated with Sucrose co-treated with Fructose] results in decreased cell population proliferation] which results in decreased expression of PCNA protein], in Epididymis, Epithelial Cells (PMID 37615203)
- [Glyphosate co-treated with lard co-treated with Cholesterol co-treated with Glucose co-treated with Sucrose co-treated with Fructose] results in decreased cell population proliferation, in Spermatogonia (PMID 37615203)
- [[Glyphosate co-treated with lard co-treated with Cholesterol co-treated with Glucose co-treated with Sucrose co-treated with Fructose] results in decreased cell population proliferation] which results in decreased expression of PCNA protein, in Spermatogonia (PMID 37615203)
- [lard co-treated with Cholesterol co-treated with Glucose co-treated with Sucrose co-treated with Fructose] results in decreased cell population proliferation, in Spermatogonia (PMID 37615203)
- [lard co-treated with Cholesterol co-treated with Glucose co-treated with Sucrose co-treated with Fructose] results in decreased cell population proliferation, in Epididymis, Epithelial Cells (PMID 37615203)
- [[lard co-treated with Cholesterol co-treated with Glucose co-treated with Sucrose co-treated with Fructose] results in decreased cell population proliferation] which results in decreased expression of PCNA protein, in Spermatogonia (PMID 37615203)
- [[lard co-treated with Cholesterol co-treated with Glucose co-treated with Sucrose co-treated with Fructose] results in decreased cell population proliferation] which results in decreased expression of PCNA protein, in Epididymis, Epithelial Cells (PMID 37615203)
- Sucrose results in increased cellular hyperosmotic response, in Embryo, Mammalian, Fibroblasts (PMID 27920257)
- [Sucrose results in increased cellular hyperosmotic response] which affects the localization of GAPDH protein, in Embryo, Mammalian, Fibroblasts (PMID 27920257)
- [Sucrose results in increased cellular hyperosmotic response] which results in decreased expression of and results in increased phosphorylation of NFKBIA protein, in Embryo, Mammalian, Fibroblasts (PMID 27920257)
- [Sucrose results in increased cellular hyperosmotic response] which results in increased cleavage of CASP3 protein, in Embryo, Mammalian, Fibroblasts (PMID 27920257)
- [Sucrose results in increased cellular hyperosmotic response] which results in increased expression of IL6 mRNA, in Embryo, Mammalian, Fibroblasts (PMID 27920257)
- [Sucrose results in increased cellular hyperosmotic response] which results in increased expression of MCL1 mRNA, in Embryo, Mammalian, Fibroblasts (PMID 27920257)
- [Sucrose results in increased cellular hyperosmotic response] which results in increased expression of NFKBIA mRNA, in Embryo, Mammalian, Fibroblasts (PMID 27920257)
- [Sucrose results in increased cellular hyperosmotic response] which results in increased expression of NOS2 mRNA, in Embryo, Mammalian, Fibroblasts (PMID 27920257)
- [Sucrose results in increased cellular hyperosmotic response] which results in increased expression of NOS2 protein, in Embryo, Mammalian, Fibroblasts (PMID 27920257)
- [Sucrose results in increased cellular hyperosmotic response] which results in increased L-arginine import across plasma membrane, in Embryo, Mammalian, Fibroblasts (PMID 27920257)
- [Sucrose results in increased cellular hyperosmotic response] which results in increased nitric oxide biosynthetic process, in Embryo, Mammalian, Fibroblasts (PMID 27920257)
- [Sucrose results in increased cellular hyperosmotic response] which results in increased phosphorylation of EIF2AK2 protein, in Embryo, Mammalian, Fibroblasts (PMID 27920257)
- [Sucrose results in increased cellular hyperosmotic response] which results in increased phosphorylation of RELA protein, in Embryo, Mammalian, Fibroblasts (PMID 27920257)
- [bisphenol A co-treated with Tetrachlorodibenzodioxin co-treated with 2,4,5,2',4',5'-hexachlorobiphenyl co-treated with Diethylhexyl Phthalate] inhibits the reaction [[Dietary Fats co-treated with Sucrose] results in increased fat cell proliferation], in Subcutaneous Fat (PMID 25909471)
- [bisphenol A co-treated with Tetrachlorodibenzodioxin co-treated with 2,4,5,2',4',5'-hexachlorobiphenyl co-treated with Diethylhexyl Phthalate] inhibits the reaction [[Dietary Fats co-treated with Sucrose] results in increased fat cell proliferation], in Intra-Abdominal Fat (PMID 25909471)
- [Dietary Fats co-treated with Sucrose] results in increased fat cell proliferation, in Subcutaneous Fat (PMID 25909471)
- [Dietary Fats co-treated with Sucrose] results in increased fat cell proliferation, in Intra-Abdominal Fat (PMID 25909471)
- Sucrose results in increased L-arginine import across plasma membrane, in Embryo, Mammalian, Fibroblasts (PMID 27920257)
- [2,4-Dichlorophenoxyacetic Acid co-treated with Glyphosate] promotes the reaction [[[lard co-treated with Cholesterol co-treated with Glucose co-treated with Sucrose co-treated with Fructose] affects spermatogenesis] which results in decreased Leydig cell proliferation], in Leydig Cells (PMID 37615203)
- 2,4-Dichlorophenoxyacetic Acid promotes the reaction [[[lard co-treated with Cholesterol co-treated with Glucose co-treated with Sucrose co-treated with Fructose] affects spermatogenesis] which results in decreased Leydig cell proliferation], in Leydig Cells (PMID 37615203)
- [[lard co-treated with Cholesterol co-treated with Glucose co-treated with Sucrose co-treated with Fructose] affects spermatogenesis] which results in decreased Leydig cell proliferation, in Leydig Cells (PMID 37615203)
- [Sucrose co-treated with Palmitates] results in increased lipid biosynthetic process, in Liver (PMID 26895660)
- pyrrolidine dithiocarbamic acid inhibits the reaction [Sucrose results in increased lipid droplet formation], in Liver (PMID 33930463)
- Sucrose results in increased lipid droplet formation, in Liver (PMID 33930463)
- EIF2AK2 protein affects the reaction [Sucrose results in increased nitric oxide biosynthetic process], in Embryo, Mammalian, Fibroblasts (PMID 27920257)
- GW 506033X inhibits the reaction [Sucrose results in increased nitric oxide biosynthetic process], in Embryo, Mammalian, Fibroblasts (PMID 27920257)
- Sucrose results in increased nitric oxide biosynthetic process, in Embryo, Mammalian, Fibroblasts (PMID 27920257)
- 2,4-Dichlorophenoxyacetic Acid inhibits the reaction [[Sucrose co-treated with Dietary Fats] results in increased positive regulation of cell population proliferation], in Prostate (PMID 37516258)
- [Sucrose co-treated with Dietary Fats] results in increased positive regulation of cell population proliferation, in Prostate (PMID 37516258)
- 2,4-Dichlorophenoxyacetic Acid inhibits the reaction [[Sucrose co-treated with Dietary Fats] results in increased positive regulation of mast cell proliferation], in Prostate, Stromal Cells (PMID 37516258)
- [Sucrose co-treated with Dietary Fats] results in increased positive regulation of mast cell proliferation, in Prostate, Stromal Cells (PMID 37516258)
- pyrrolidine dithiocarbamic acid inhibits the reaction [[Sucrose affects protein import into nucleus] which results in increased import of MLXIP protein], in Liver, Cell Nucleus (PMID 33930463)
- pyrrolidine dithiocarbamic acid inhibits the reaction [[Sucrose affects protein import into nucleus] which results in increased import of RELA protein], in Liver (PMID 33930463)
- SRI protein inhibits the reaction [[Sucrose affects protein import into nucleus] which results in increased import of MLXIP protein], in Liver, Cell Nucleus (PMID 33930463)
- Sucrose affects protein import into nucleus, in Liver (PMID 33930463)
- [Sucrose affects protein import into nucleus] which results in increased import of MLXIP protein, in Liver, Cell Nucleus (PMID 33930463)
- [Sucrose affects protein import into nucleus] which results in increased import of RELA protein, in Liver (PMID 33930463)
- [lard co-treated with Cholesterol co-treated with Glucose co-treated with Sucrose co-treated with Fructose] affects spermatogenesis, in Testis (PMID 37615203)
- [2,4-Dichlorophenoxyacetic Acid co-treated with Glyphosate co-treated with lard co-treated with Cholesterol co-treated with Glucose co-treated with Sucrose co-treated with Fructose] affects testosterone biosynthetic process, in Serum (PMID 37615203)
- [[2,4-Dichlorophenoxyacetic Acid co-treated with Glyphosate co-treated with lard co-treated with Cholesterol co-treated with Glucose co-treated with Sucrose co-treated with Fructose] affects testosterone biosynthetic process] which results in decreased abundance of Testosterone, in Serum (PMID 37615203)
- [2,4-Dichlorophenoxyacetic Acid co-treated with lard co-treated with Cholesterol co-treated with Glucose co-treated with Sucrose co-treated with Fructose] affects testosterone biosynthetic process, in Serum (PMID 37615203)
- [[2,4-Dichlorophenoxyacetic Acid co-treated with lard co-treated with Cholesterol co-treated with Glucose co-treated with Sucrose co-treated with Fructose] affects testosterone biosynthetic process] which results in decreased abundance of Testosterone, in Serum (PMID 37615203)
- Sucrose results in decreased translation, in Embryo, Mammalian, Fibroblasts (PMID 23086926)
- [Sucrose co-treated with Oleic Acid] results in increased triglyceride biosynthetic process, in Liver (PMID 26895660)
- [Sucrose co-treated with Palmitates] results in increased triglyceride biosynthetic process, in Liver (PMID 26895660)
- Sucrose results in increased tRNA catabolic process, in Embryo, Mammalian, Fibroblasts (PMID 23086926)
- Sucrose results in decreased vacuole organization, in Liver, Vacuoles (PMID 33930463)
